Reaction: UDP + N(4)-{beta-D-GlcNAc-(1->2)-[beta-D-GlcNAc-(1->4)]-alpha-D-Man-(1->3)-[beta-D-GlcNAc-(1->2)-[beta-D-GlcNAc-(1->4)]-[beta-D-GlcNAc-(1->6)]-alpha-D-Man-(1->6)]-beta-D-Man-(1->4)-beta-D-GlcNAc-(1->4)-beta-D-GlcNAc}-L-Asn residue + H(+) = UDP-N-acetyl-alpha-D-glucosamine + N(4)-{beta-D-GlcNAc-(1->2)-[beta-D-GlcNAc-(1->4)]-alpha-D-Man-(1->3)-[beta-D-GlcNAc-(1->2)-[beta-D-GlcNAc-(1->6)]-alpha-D-Man-(1->6)]-beta-D-Man-(1->4)-beta-D-GlcNAc-(1->4)-beta-D-GlcNAc}-L-Asn residue
Mass and charge balanced.

The same reaction in each source database:
- MetaCyc: UDP-N-acetyl-alpha-D-glucosamine + a {beta-D-GlcNAc-(1->2)-[beta-D-GlcNAc-(1->4)]-alpha-D-Man-(1->3)-[beta-D-GlcNAc-(1->2)-[beta-D-GlcNAc-(1->6)]-alpha-D-Man-(1->6)]-beta-D-Man-(1->4)-beta-D-GlcNAc-(1->4)-beta-D-GlcNAc}-N-Asn-[protein] => a [(2,4),(2,4,6)]-N-linked glycan + H+ + UDP
- ModelSEED: UDP-N-acetylglucosamine + 24-26-N-linked-Glycan = UDP + 24-246-N-linked-Glycan

Names: alpha-1,6-mannosyl-glycoprotein 4-beta-N-acetylglucosaminyltransferase
EC numbers: 2.4.1.201 (alpha-1,6-mannosyl-glycoprotein 4-beta-N-acetylglucosaminyltransferase)
Source identifiers: MetaCyc 2.4.1.201-RXN, ModelSEED rxn43680
MetaNetX MNXR115120
